Organism: Bacteria
Category: Metabolic

## Compounds and other labels in the diagram
(R)-5-Diphosphomevalonic acid; 3-Hydroxy-3-methylglutaryl-CoA; Acetoacetyl-CoA; Acetyl-CoA; Adenosine diphosphate; Adenosine triphosphate; All-trans-hexaprenyl diphosphate; Carbon dioxide; Coenzyme A;  di-trans, poly-cis-polyprenyl diphosphate (C80); Dimethylallylpyrophosphate; Farnesyl pyrophosphate; Fatty acid; Geranyl-PP; Geranylgeranyl-PP; HMG-CoA; Isopentenyl pyrophosphate; Magnesium; Mevalonic acid; Mevalonic acid-5P; NADP; NADPH; Phosphate; Pyrophosphate; Pyruvate; Water

## Description
The biosynthesis of steroids begins with acetyl coa being turned into acetoacetyl through a acetoacetyl CoA thiolase. Acetoacetyl -CoA reacts with an acetyl-CoA and water through a 3-hydroxy 3-methylglutaryl coenzyme A synthase resulting in the release of coenzyme A, hydrogen ion and (S)-3-hydroxy-3-methylglutaryl-CoA. The latter compound reacts with NADPH and a hydrogen ion through a 3-hydroxy-3-methylglutaryl-coenzyme A resulting in the release of coenzyme A , NADP and mevalonate. Mevalonate is then phosphorylated through an ATP driven kinase mevalonate kinase resulting in the release of ADP, hydrogen ion and mevalonate 5-phosphate. The latter compound is phosphorylated through an ATP driven kinase, phosphomevalonate kinase resulting in the release of ADP and mevalonate diphosphate. This latter compound then reacts with an ATP driven mevalonate diphosphate decarboxylase resulting in the release of ADP, carbon dioxide, a phosphate and a isopentenyl diphosphate. The latter compound can be isomerized into dimethylallyl diphosphate or reacth with a dimethylallyl diphosphate to produce geranyl diphosphate. Geranyl diphosphate reacts with a isopentenyl through a farnesyl diphosphate synthase resulting in the release of diphosphate and farnesyl diphosphate. Farnesyl diphosphate has three different fates: 1.-Producing hexaprenyl diphosphate in the mitocondrial inner membrane by reacting with 3 isopentenyl diphosphate 2.-Producing geranylgeranyl diphosphate in the cytoplasm by reacting with one isopentenyl diphosphate 3.-Producing a dolichol precursor in the ER by reacting with 13 isopentenyl diphosphates.

## References
PMID 12777052

Pathway: Terpenoid Backbone Biosynthesis 1540198538 (PW122262)